RAD51C (Homo sapiens): relations recorded in Comparative Toxicogenomics Database
Pathway Commons computed the links between genes from records about chemicals. Many just mean that two genes share a chemical or a treatment in the cited papers.

RAD51C has its expression controlled by NOG [PMID 27188386].
RAD51C has its state changed by AQP7 [PMID 11972053, 32406909]; AQP9 [PMID 11972053, 19341753, 32406909]; AS3MT [PMID 28537708, 32406909]; CTSL [PMID 23968587, 32406909]; GSTO1 [PMID 16930657, 32406909]; PNP [PMID 12928150, 19248796, 32406909]; SLCO1B1 [PMID 16479312, 32406909].
RAD51C is affected by (-)-epigallocatechin 3-gallate [PMID 22079256]; (S)-colchicine [PMID 24211769]; 17beta-estradiol [PMID 16474171, 19167446]; 2,3-dimethoxynaphthalene-1,4-dione [PMID 19031421]; 2-methylcholine [PMID 21179406]; Arsenic Trioxide [PMID 27825931]; CGP 52608 [PMID 28238834]; Enterolactone [PMID 19167446]; L-ascorbic acid [PMID 16443354]; N,N,N',N'-tetrakis(2-pyridylmethyl)ethylenediamine [PMID 12756304]; Resveratrol [PMID 19167446]; adenine [PMID 24211769]; aflatoxin B1 [PMID 21632981, 22100608, 27153756]; all-trans-retinoic acid [PMID 16443354, 33167477]; alpha phellandrene [PMID 25075043]; aristolochic acid A [PMID 33212167]; arsenite(3-) [PMID 32406909]; benzo[a]pyrene [PMID 21632981, 32234424]; benzo[a]pyrene diol epoxide I [PMID 19150397, 34454013]; bisphenol A [PMID 16474171, 30903817, 32145629, 37581432]; cadmium dichloride [PMID 27825931]; calcitriol [PMID 21592394]; carbamazepine [PMID 25979313]; chromium(6+) [PMID 27449664]; cisplatin [PMID 24211769, 27392435, 27825931].
RAD51C is affected by cobalt dichloride [PMID 19376846]; copper(II) sulfate [PMID 19549813, 27825931]; coumestrol [PMID 19167446]; cyclosporin A [PMID 25562108]; dicrotophos [PMID 28302478]; dorsomorphin [PMID 27188386]; doxorubicin [PMID 25529476, 27825931]; ethanol [PMID 29432896]; ethyl methanesulfonate [PMID 23649840]; formaldehyde [PMID 23649840]; genistein [PMID 16474171]; hydroxyurea [PMID 27825931]; methyl methanesulfonate [PMID 23649840]; mitomycin C [PMID 24211769]; paracetamol [PMID 22230336, 33387578]; phenylmercury acetate [PMID 26272509, 27188386]; phorbol 13-acetate 12-myristate [PMID 19031421]; picoxystrobin [PMID 33512557]; polychlorobiphenyl [PMID 16474171]; potassium chromate [PMID 22079256]; quercetin [PMID 19207037]; sodium dichromate [PMID 27825931]; taurine [PMID 16579726]; testosterone [PMID 21592394]; troglitazone [PMID 19140230].
RAD51C is affected by urethane [PMID 28818685]; valproic acid [PMID 17963808, 20421339, 23179753, 24935251, 25192806, 25979313 and 2 more]; vorinostat [PMID 27188386].
RAD51C is in a complex with G3BP1; RORA.